Automatic matches of the figure's words to Homo sapiens gene names (unchecked): TYRO3, TAM, AKT1, GAS6, AXL, MERTK

Caption: HER2 interacts with all members of the TAM (TYRO3, AXL, and MERTK) receptor family to form heterodimers. In TAM receptor-mediated cellular entry, EBOV particles attach to the cell surface by binding to a TAM receptor (e.g., TYRO3) via the serum protein GAS6 (1). HER2 also interacts with the virus-bound TYRO3, forming a HER2/TYRO3/EBOV complex on the cell surface (2). The formation of this complex leads to HER2 phosphorylation (either autophosphorylation or phosphorylation by an as yet unknown cellular factor) and the phosphorylation of TYRO3 by HER2 (3), leading to downstream activation of PI3K/AKT signaling pathway (HER2-mediated AKT1 activation) (4) and subsequent induction of macropinocytosis (5). After internalization of the HER2/TYRO3/EBOV complexes into early endosomes via macropinocytosis (6), the complexes are disassociated, and only EBOV particles are delivered to late the endosomes/lysosomes, where later events such as membrane fusion occur. HER2 and TYRO3 are most likely recycled back to the cell surface.
Paper: HER2-mediated enhancement of Ebola virus entry. Makoto Kuroda, et al. PLoS Pathog. 2020 Oct;16(10):e1008900. PMC7556532, F8
Pathway figure: HER2-mediated enhancement of Ebola virus entry
